N-hydroxy-N-succinyl-putrescine (cpd23165) in ModelSEED biochemistry

formula C8H16N2O4, charge 0, mass 204.0; SMILES [NH3+]CCCCN(O)C(=O)CCC(=O)[O-]; InChIKey HJMSTRBGVUJGAI-UHFFFAOYSA-N

MetaCyc CPD-11964

Formed in:
- Succinyl-CoA + N-hydroxyputrescine <=> CoA + N-hydroxy-N-succinyl-putrescine (rxn21307)
Consumed in:
- ATP + 2 N-hydroxy-N-succinyl-putrescine <=> PPi + AMP + H+ + pre-putrebactin (rxn21308)
- NADPH + O2 + H+ + N-hydroxy-N-succinyl-putrescine => H2O + NADP + 3-[4-amino-3-hydroxybutyl]-hydroxy-carbamoyl-propanoate (rxn21310)